U 0126 (part 1 of 7)
Homo sapiens, Comparative Toxicogenomics Database, MeSH C113580

U 0126 results in decreased expression of protein:
- BGLAP, PTK2, RUNX2, SPP1 (PMID 37562720)
- ABCC5, AKR1B10, HMOX1 (PMID 23994249)
- CCND1, CCND3, CCNE1 (PMID 14757120)
- ABCB1, ABCC1 (PMID 15526378)
- BCL2L1, HNRNPK (PMID 34058077)
- IFNG, TNF (PMID 19888466)
- MAPK1, MAPK3 (PMID 21618587)
- MMP2, NOX1 (PMID 22307971)
- BCL2 (PMID 22101421)
- CD70 (PMID 26828592)
- CDK4 (PMID 15930308)
- CTSB (PMID 32512068)
- HIF1A (PMID 20452389)
- MAP1LC3B (PMID 34580807)
- MCL1 (PMID 17317842)
- MGMT (PMID 36176197)
- MMP1 (PMID 39171862)
- MMP9 (PMID 18424783)
- MYC (PMID 20204298)
- NFE2L2 (PMID 12446695)
- SIRT1 (PMID 24894820)
- SREBF1 (PMID 33393692)
- TXNIP (PMID 22147139)

U 0126 results in decreased expression of mRNA:
- BGLAP, PTK2, RUNX2, SPP1 (PMID 36740185)
- IL13RA2, SHH, STC1, TNFRSF11B (PMID 20660070)
- ABCB1, ABCC1, MVP (PMID 15526378)
- CYP2B6, NR0B2 (PMID 24819614)
- DKK1, RACGAP1P1 (PMID 17320366)
- EGR1, FOS (PMID 22354777)
- NCOR2, PGR (PMID 20406620)
- ACTA2 (PMID 29673704)
- ALPL (PMID 37562720)
- CD70 (PMID 26828592)
- CXCL8 (PMID 24894820)
- F3 (PMID 15371228)
- MMP10 (PMID 22285823)
- MMP2 (PMID 23566884)
- MMP9 (PMID 19501039)
- PSA (PMID 17384772)
- TYMS (PMID 21444628)

U 0126 results in increased expression of mRNA:
- ABCB1, CYP3A4, CYP3A5, CYP3A7, HNF4A, NR1I2, NR1I3, VDR (PMID 24819614)
- CCN4, EPHB6, TAGLN, WNT5A (PMID 17320366)
- FOXN1, KRT1, KRT10 (PMID 23566955)
- CDH1, CLDN4 (PMID 19285010)
- CYP11A1, CYP19A1 (PMID 29228121)
- NR1H3, PPARA (PMID 19883121)
- CD36 (PMID 27358406)
- CDKN1B (PMID 15930308)
- CYLD (PMID 21109933)
- CYP1A1 (PMID 15019843)
- ESR1 (PMID 19088370)
- HSD11B2 (PMID 23966319)
- STC2 (PMID 20660070)

U 0126 results in increased expression of protein:
- BAD, CDKN1A, TP53 (PMID 22101421)
- CDH1, CLDN4 (PMID 19285010)
- CDKN1B, CDKN2C (PMID 15930308)
- CLDN3, CLDN5 (PMID 34506768)
- ADAM17 (PMID 23791922)
- CD36 (PMID 27358406)
- CYLD (PMID 21109933)
- CYP1A1 (PMID 15572374)
- CYP3A4 (PMID 24819614)
- DGAT2 (PMID 25745068)
- ESR1 (PMID 19088370)
- F3 (PMID 25569083)
- PCSK9 (PMID 22593575)
- SQSTM1 (PMID 34580807)

U 0126 results in decreased activity of protein:
- AKT1, MAPK14, MAPKAPK5 (PMID 10998351)
- CCL2, CXCL8 (PMID 32512068)
- MAP2K1, MAP2K2 (PMID 15331595)
- MAPK1, MAPK3 (PMID 15563584)
- ATR (PMID 25748550)

U 0126 results in decreased phosphorylation of protein:
- CDK2, MAPK1, MAPK3 (PMID 15930308)
- EIF4EBP1, RPS6 (PMID 19478560)
- AKT1 (PMID 27032576)
- EIF4B (PMID 22101421)
- RB1 (PMID 15547725)

U 0126 results in decreased secretion of protein:
- CCL2, CXCL8, IL6 (PMID 23661232)
- VEGFA, VEGFC (PMID 19779139)
- AREG (PMID 15615697)

U 0126 results in increased cleavage of protein:
- CASP3, PARP1 (PMID 15557793)
- CASP8 (PMID 20301194)
- SET (PMID 34058077)

U 0126 affects the localization of protein:
- AHR (PMID 15572374)
- NFE2L2 (PMID 23994249)
- NFKBIA (PMID 23423712)

U 0126 results in decreased expression of:
- CCND1, CDK2 (PMID 15547725)
- DIO3 (PMID 26825960)

U 0126 results in increased phosphorylation of protein:
- MAPK1, MAPK3 (PMID 26200092)
- MAPK9 (PMID 14688022)

U 0126 results in increased expression of protein modified form:
- CASP3 (PMID 28383207)
- PIK3R1 (PMID 30911355)

U 0126 affects the activity of protein:
- CYP3A4 (PMID 24819614)
- VDR (PMID 15331595)

U 0126 results in increased activity of protein:
- HPGD (PMID 19501039)
- NOTCH1 (PMID 23566955)

U 0126 results in decreased stability of protein:
- RNF187 (PMID 25851810)
- XRCC1 (PMID 26046675)

U 0126 results in decreased degradation of protein:
- HIF1A (PMID 18424783)

U 0126 results in increased expression of protein alternative form:
- HSPA1A (PMID 20090934)

U 0126 results in decreased susceptibility to protein:
- IL1B (PMID 14581482)

U 0126 results in decreased expression of protein modified form:
- MAP1LC3B (PMID 34580807)

U 0126 binds to protein:
- NR1I2 (PMID 24819614)

U 0126 results in decreased stability of mRNA:
- XRCC1 (PMID 26046675)

Interactions in context:
- U 0126 inhibits the reaction [Aldosterone results in increased expression of ACTA2 mRNA] (PMID 17596522)
- U 0126 inhibits the reaction [Aldosterone results in increased expression of ACTA2 protein] (PMID 17596522)
- U 0126 inhibits the reaction [Arecoline results in increased expression of ACTA2 protein] (PMID 32441858)
- U 0126 affects the reaction [1-Methyl-4-phenylpyridinium affects the expression of ADAM17 mRNA] (PMID 12710931)
- U 0126 inhibits the reaction [AGT protein modified form results in increased secretion of IL6 protein] (PMID 30354818)
- U 0126 inhibits the reaction [AGT protein modified form results in increased secretion of TNF protein] (PMID 30354818)
- U 0126 affects the reaction [Benzo(a)pyrene affects the localization of AHR protein] (PMID 29545172)
- U 0126 inhibits the reaction [indeno(1,2,3-cd)pyrene results in increased expression of AHR protein] (PMID 35687267)
- U 0126 inhibits the reaction [Tetrachlorodibenzodioxin results in increased degradation of AHR protein] (PMID 15572374)
- U 0126 promotes the reaction [Tetrachlorodibenzodioxin affects the localization of AHR protein] (PMID 15572374)
- U 0126 inhibits the reaction [AKR1B1 protein results in increased expression of FN1 protein] (PMID 28137510)
- U 0126 inhibits the reaction [Tetradecanoylphorbol Acetate results in decreased expression of AKR1B10 mRNA] (PMID 25463304)
- [U 0126 co-treated with Estradiol] results in increased phosphorylation of AKT1 protein (PMID 31614463)
- U 0126 inhibits the reaction [Atrazine results in decreased expression of and results in decreased phosphorylation of AKT1 protein] (PMID 27431321)
- U 0126 inhibits the reaction [EGFR protein promotes the reaction [EGF protein results in increased phosphorylation of AKT1 protein]] (PMID 24758408)
- U 0126 inhibits the reaction [IGF1 protein results in increased phosphorylation of AKT1 protein] (PMID 16499871)
- U 0126 inhibits the reaction [Indomethacin results in increased phosphorylation of AKT1 protein] (PMID 17341418)
- U 0126 inhibits the reaction [NTS protein results in increased phosphorylation of and results in increased activity of AKT1 protein] (PMID 15177934)
- U 0126 inhibits the reaction [Paclitaxel results in increased activity of AKT1 protein] (PMID 16211241)
- U 0126 inhibits the reaction [PDGFB protein results in increased phosphorylation of and results in increased activity of AKT1 protein] (PMID 15919668)
- U 0126 inhibits the reaction [propazine results in decreased expression of and results in decreased phosphorylation of AKT1 protein] (PMID 27431321)
- U 0126 inhibits the reaction [Simazine results in decreased expression of and results in decreased phosphorylation of AKT1 protein] (PMID 27431321)
- U 0126 inhibits the reaction [terbutylazine results in decreased expression of and results in decreased phosphorylation of AKT1 protein] (PMID 27431321)
- U 0126 promotes the reaction [2-(1H-indazol-4-yl)-6-(4-methanesulfonylpiperazin-1-ylmethyl)-4-morpholin-4-ylthieno(3,2-d)pyrimidine results in decreased phosphorylation of AKT1 protein] (PMID 22101421)
- U 0126 promotes the reaction [Emodin results in decreased phosphorylation of AKT1 protein] (PMID 27032576)
- U 0126 inhibits the reaction [Calcimycin results in increased phosphorylation of and results in increased activity of ALOX5 protein] (PMID 10779545)
- U 0126 inhibits the reaction [Nicotine results in increased expression of ALOX5 mRNA] (PMID 20061081)
- [pirinixic acid co-treated with U 0126] inhibits the reaction [TNF protein results in decreased expression of APOA1 mRNA] (PMID 19883121)
- U 0126 inhibits the reaction [bisphenol A results in decreased expression of APOA1 mRNA] (PMID 31842455)
- U 0126 inhibits the reaction [Phosphatidylinositols results in increased expression of APOA1 protein] (PMID 19013290)
- [APP protein co-treated with U 0126] results in decreased expression of CHRNA7 protein (PMID 29341888)
- [APP protein co-treated with U 0126] results in decreased phosphorylation of MAPK1 protein (PMID 29341888)
- [APP protein co-treated with U 0126] results in decreased phosphorylation of MAPK3 protein (PMID 29341888)
- [APP protein co-treated with U 0126] results in decreased secretion of APP protein (PMID 29341888)
- U 0126 inhibits the reaction [[APP protein co-treated with Lovastatin] results in increased secretion of APP protein] (PMID 29341888)
- U 0126 inhibits the reaction [[Lovastatin co-treated with APP protein] results in increased expression of CHRNA7 protein] (PMID 29341888)
- U 0126 inhibits the reaction [[Lovastatin co-treated with APP protein] results in increased phosphorylation of MAPK1 protein] (PMID 29341888)
- U 0126 inhibits the reaction [[Lovastatin co-treated with APP protein] results in increased phosphorylation of MAPK3 protein] (PMID 29341888)
- U 0126 inhibits the reaction [EGF protein results in increased expression of AQP3 protein] (PMID 16848764, 18214481)
- U 0126 inhibits the reaction [Dinoprostone results in increased expression of AREG mRNA] (PMID 16888076)
- U 0126 inhibits the reaction [2-aminodiphenyl results in increased expression of and results in increased phosphorylation of ATF2 protein] (PMID 23836369)
- U 0126 inhibits the reaction [2-aminodiphenyl results in increased phosphorylation of ATF2 protein] (PMID 22288910)
- U 0126 inhibits the reaction [honokiol results in increased expression of ATF4 protein] (PMID 33550458)
- U 0126 inhibits the reaction [Genistein results in increased phosphorylation of ATM protein] (PMID 19038232)
- U 0126 inhibits the reaction [FGF10 protein results in increased expression of and results in increased activity of ATP1A1 protein] (PMID 12804770)
- U 0126 inhibits the reaction [trovafloxacin results in increased activity of ATR protein] (PMID 25748550)
- U 0126 inhibits the reaction [Raloxifene Hydrochloride results in decreased expression of AVP mRNA] (PMID 26200092)
- U 0126 inhibits the reaction [Selective Estrogen Receptor Modulators results in decreased expression of AVP mRNA] (PMID 26200092)
- [U 0126 co-treated with 2-(1H-indazol-4-yl)-6-(4-methanesulfonylpiperazin-1-ylmethyl)-4-morpholin-4-ylthieno(3,2-d)pyrimidine] results in increased expression of BAD protein (PMID 22101421)
- U 0126 inhibits the reaction [4-(N-methyl-N-nitrosamino)-1-(3-pyridyl)-1-butanone results in decreased expression of BAD protein] (PMID 18508827)
- U 0126 inhibits the reaction [EGF protein results in increased phosphorylation of BAD protein] (PMID 12566304)
- U 0126 promotes the reaction [Docetaxel results in decreased phosphorylation of BAD protein] (PMID 17317842)
- U 0126 promotes the reaction [Docetaxel results in increased activity of BAK1 protein] (PMID 17317842)
- U 0126 affects the reaction [Emodin affects the expression of BAX protein] (PMID 27032576)
- [U 0126 co-treated with pyrazolanthrone] inhibits the reaction [fisetin results in increased expression of BAX protein] (PMID 31044527)
- U 0126 inhibits the reaction [4-vinyl-2,6-dimethoxyphenol results in increased expression of BAX protein] (PMID 30653946)
- U 0126 inhibits the reaction [fisetin results in increased expression of BAX protein] (PMID 31044527)
- U 0126 promotes the reaction [Arsenic Trioxide results in increased activity of and results in increased localization of BAX protein] (PMID 16972261)
- U 0126 promotes the reaction [Docetaxel results in increased activity of BAX protein] (PMID 17317842)
- [XMU-MP-1 co-treated with U 0126 co-treated with pyrazolanthrone] inhibits the reaction [fisetin results in increased expression of BAX protein] (PMID 31044527)
- 2-(1H-indazol-4-yl)-6-(4-methanesulfonylpiperazin-1-ylmethyl)-4-morpholin-4-ylthieno(3,2-d)pyrimidine promotes the reaction [U 0126 results in decreased expression of BCL2 protein] (PMID 22101421)
- U 0126 affects the reaction [Emodin affects the expression of BCL2 protein] (PMID 27032576)
- U 0126 inhibits the reaction [4-(N-methyl-N-nitrosamino)-1-(3-pyridyl)-1-butanone results in increased expression of BCL2 protein] (PMID 18508827)
- U 0126 inhibits the reaction [4-vinyl-2,6-dimethoxyphenol results in decreased expression of BCL2 protein] (PMID 30653946)
- U 0126 inhibits the reaction [Docetaxel results in increased phosphorylation of BCL2 protein] (PMID 17317842)
- U 0126 inhibits the reaction [Gemcitabine results in decreased expression of BCL2 protein] (PMID 15476743)
- U 0126 inhibits the reaction [trimethyltin chloride results in decreased expression of BCL2 protein] (PMID 23423712)
- U 0126 promotes the reaction [2-(1H-indazol-4-yl)-6-(4-methanesulfonylpiperazin-1-ylmethyl)-4-morpholin-4-ylthieno(3,2-d)pyrimidine results in decreased expression of BCL2 protein] (PMID 22101421)
- U 0126 promotes the reaction [Docetaxel results in increased phosphorylation of and results in decreased activity of BCL2 protein] (PMID 14506750)
- [pyrazolanthrone co-treated with U 0126] inhibits the reaction [fisetin results in decreased expression of BCL2L1 protein] (PMID 31044527)
- [Tretinoin co-treated with U 0126] results in decreased expression of BCL2L1 protein (PMID 34058077)
- U 0126 inhibits the reaction [fisetin results in decreased expression of BCL2L1 protein] (PMID 31044527)
- [XMU-MP-1 co-treated with pyrazolanthrone co-treated with U 0126] inhibits the reaction [fisetin results in decreased expression of BCL2L1 protein] (PMID 31044527)
- U 0126 inhibits the reaction [Docetaxel results in increased degradation of BCL2L11 protein] (PMID 17317842)
- U 0126 inhibits the reaction [sodium arsenite results in increased expression of BECN1 protein] (PMID 19577553, 27107786)
- PRKD2 protein modified form inhibits the reaction [U 0126 results in decreased expression of BGLAP mRNA] (PMID 36740185)
- U 0126 promotes the reaction [Arsenic Trioxide results in increased cleavage of BID protein] (PMID 16972261)
- U 0126 inhibits the reaction [nimbolide results in decreased expression of BIRC2 protein] (PMID 29962003)
- U 0126 inhibits the reaction [4-(N-methyl-N-nitrosamino)-1-(3-pyridyl)-1-butanone results in increased expression of BIRC3 protein] (PMID 18508827)
- U 0126 inhibits the reaction [Arsenic Trioxide results in decreased expression of BIRC5 protein] (PMID 21594580)
- U 0126 inhibits the reaction [sodium arsenite results in increased expression of BIRC5 mRNA] (PMID 22706169)
- U 0126 inhibits the reaction [sodium arsenite results in increased expression of BIRC5 protein] (PMID 22706169)
- U 0126 inhibits the reaction [Cadmium results in increased expression of BNIP3 protein] (PMID 24824807)
- U 0126 inhibits the reaction [BRAF protein results in increased expression of PMAIP1 protein] (PMID 20802529)
- U 0126 affects the reaction [1-Methyl-4-phenylpyridinium affects the expression of CACNB3 mRNA] (PMID 12710931)
- U 0126 inhibits the reaction [Folic Acid results in increased expression of CADM1 mRNA] (PMID 29070520)
- U 0126 inhibits the reaction [Folic Acid results in increased expression of CADM1 protein] (PMID 29070520)
- U 0126 promotes the reaction [Flavanones results in increased cleavage of CASP2 protein] (PMID 21616090)
- nimbolide promotes the reaction [U 0126 results in increased expression of CASP3 protein modified form] (PMID 28383207)
- [U 0126 co-treated with 2-(4-morpholinyl)-8-phenyl-4H-1-benzopyran-4-one] inhibits the reaction [fenvalerate inhibits the reaction [[Cadmium Chloride results in increased abundance of Cadmium] which results in increased cleavage of CASP3 protein]] (PMID 28949029)
- [U 0126 co-treated with pyrazolanthrone] inhibits the reaction [fisetin results in increased cleavage of CASP3 protein] (PMID 31044527)
- U 0126 inhibits the reaction [Acetaldehyde results in increased activity of CASP3 protein] (PMID 14722101)
- U 0126 inhibits the reaction [Cadmium results in increased activity of and results in increased cleavage of CASP3 protein] (PMID 24824807)
- U 0126 inhibits the reaction [ellipticine results in increased cleavage of and results in increased activity of CASP3 protein] (PMID 21843585)
- U 0126 inhibits the reaction [fisetin results in increased cleavage of CASP3 protein] (PMID 31044527)
- U 0126 inhibits the reaction [Indomethacin results in increased activity of CASP3 protein] (PMID 17341418)
- U 0126 inhibits the reaction [[Iron-Dextran Complex results in increased abundance of Iron] which results in increased expression of and results in increased cleavage of CASP3 protein] (PMID 33285147)
- U 0126 inhibits the reaction [morusin results in increased cleavage of CASP3 protein] (PMID 33035517)
- U 0126 inhibits the reaction [nimbolide results in increased expression of CASP3 protein modified form] (PMID 29962003)
- U 0126 inhibits the reaction [norcantharidin results in increased expression of CASP3 protein modified form] (PMID 29193574)
- U 0126 inhibits the reaction [ochratoxin A results in increased activity of CASP3 protein] (PMID 25002221)
- U 0126 inhibits the reaction [picrasidine I results in increased cleavage of CASP3 protein] (PMID 39194337)
- U 0126 inhibits the reaction [Quercetin results in increased cleavage of CASP3 protein] (PMID 14688022)
- U 0126 inhibits the reaction [[TNF protein co-treated with trovafloxacin] results in increased activity of CASP3 protein] (PMID 25748550)
- U 0126 promotes the reaction [Biological Products results in increased expression of CASP3 mRNA] (PMID 22654482)
- U 0126 promotes the reaction [dihydromyricetin results in increased cleavage of CASP3 protein] (PMID 27539140)
- U 0126 promotes the reaction [Doxorubicin results in increased cleavage of CASP3 protein] (PMID 15557793)
- U 0126 promotes the reaction [Emodin results in increased cleavage of CASP3 protein] (PMID 27032576)
- U 0126 promotes the reaction [fenvalerate inhibits the reaction [[Cadmium Chloride results in increased abundance of Cadmium] which results in increased cleavage of CASP3 protein]] (PMID 28949029)
- U 0126 promotes the reaction [nimbolide results in increased expression of CASP3 protein modified form] (PMID 28383207)
- [XMU-MP-1 co-treated with U 0126 co-treated with pyrazolanthrone] inhibits the reaction [fisetin results in increased cleavage of CASP3 protein] (PMID 31044527)
- U 0126 inhibits the reaction [Indomethacin results in increased activity of CASP6 protein] (PMID 17341418)
- U 0126 inhibits the reaction [ellipticine results in increased cleavage of and results in increased activity of CASP7 protein] (PMID 21843585)
- U 0126 inhibits the reaction [ochratoxin A results in increased activity of CASP7 protein] (PMID 25002221)
- U 0126 inhibits the reaction [Quercetin results in increased cleavage of CASP7 protein] (PMID 14688022)
- U 0126 promotes the reaction [dihydromyricetin results in increased cleavage of CASP7 protein] (PMID 27539140)
- U 0126 promotes the reaction [Flavanones results in increased cleavage of CASP7 protein] (PMID 21616090)
- U 0126 inhibits the reaction [norcantharidin results in increased expression of CASP8 protein modified form] (PMID 29193574)
- U 0126 inhibits the reaction [picrasidine I results in increased cleavage of CASP8 protein] (PMID 39194337)
- U 0126 promotes the reaction [Arsenic Trioxide results in increased activity of CASP8 protein] (PMID 16972261)
- U 0126 promotes the reaction [Emodin results in increased activity of CASP8 protein] (PMID 27032576)
- U 0126 inhibits the reaction [Indomethacin results in increased activity of CASP9 protein] (PMID 17341418)
- U 0126 inhibits the reaction [morusin results in increased cleavage of CASP9 protein] (PMID 33035517)
- U 0126 inhibits the reaction [nimbolide results in increased expression of CASP9 protein modified form] (PMID 29962003)
- U 0126 promotes the reaction [dihydromyricetin results in increased cleavage of CASP9 protein] (PMID 27539140)
- U 0126 inhibits the reaction [CCL11 protein results in increased expression of ITGAM protein] (PMID 11980903)
- CCL2 inhibits the reaction [U 0126 results in decreased expression of CTSB protein] (PMID 32512068)
- U 0126 inhibits the reaction [Allopurinol results in increased expression of CCL2 mRNA] (PMID 26641773)
- U 0126 inhibits the reaction [[Cadmium Chloride results in increased abundance of Cadmium] which results in increased secretion of CCL2 protein] (PMID 33075233)
- U 0126 inhibits the reaction [Diclofenac analog results in increased expression of CCL2 mRNA] (PMID 24104198)
- U 0126 inhibits the reaction [IL17A protein results in increased expression of CCL2 protein] (PMID 12016129)
- [pyrazolanthrone co-treated with U 0126] inhibits the reaction [fisetin results in decreased expression of CCN2 protein] (PMID 31044527)
- U 0126 inhibits the reaction [fisetin results in decreased expression of CCN2 protein] (PMID 31044527)
- [XMU-MP-1 co-treated with pyrazolanthrone co-treated with U 0126] inhibits the reaction [fisetin results in decreased expression of CCN2 protein] (PMID 31044527)
- U 0126 affects the reaction [1-Methyl-4-phenylpyridinium affects the expression of CCNB1 mRNA] (PMID 12710931)
- U 0126 inhibits the reaction [Genistein results in increased phosphorylation of CCNB1 protein] (PMID 19038232)
- [2-(1H-indazol-4-yl)-6-(4-methanesulfonylpiperazin-1-ylmethyl)-4-morpholin-4-ylthieno(3,2-d)pyrimidine co-treated with U 0126] results in decreased expression of CCND1 protein (PMID 22101421)
- U 0126 affects the reaction [CXCL8 protein affects the reaction [[sodium arsenite results in increased abundance of Arsenic] which affects the expression of CCND1 protein]] (PMID 33396024)
- U 0126 affects the reaction [[sodium arsenite results in increased abundance of Arsenic] which affects the expression of CCND1 protein] (PMID 33396024)
- U 0126 inhibits the reaction [arsenite results in increased expression of CCND1 protein] (PMID 21040761)
- U 0126 inhibits the reaction [ERBB2 protein affects the reaction [sodium arsenite results in increased expression of CCND1 protein]] (PMID 32890875)
- U 0126 inhibits the reaction [Estradiol results in increased expression of CCND1 protein] (PMID 29890199)
- U 0126 inhibits the reaction [Glyphosate results in increased expression of CCND1 protein] (PMID 29890199)
- U 0126 inhibits the reaction [indeno(1,2,3-cd)pyrene results in increased expression of CCND1 protein] (PMID 35687267)
- U 0126 inhibits the reaction [Nicotine results in increased expression of CCND1 protein] (PMID 18448488)
- U 0126 inhibits the reaction [sodium arsenite results in increased expression of CCND1 protein] (PMID 29528074)
- U 0126 inhibits the reaction [Taurocholic Acid results in increased expression of CCND1 protein] (PMID 18512153)
- U 0126 results in decreased expression of and results in decreased activity of CCND1 protein (PMID 15930308)
- [U 0126 results in decreased phosphorylation of and results in decreased activity of MAPK1 protein] which results in decreased expression of CCND1 protein (PMID 19661225)
- [U 0126 results in decreased phosphorylation of and results in decreased activity of MAPK3 protein] which results in decreased expression of CCND1 protein (PMID 19661225)
- U 0126 inhibits the reaction [CPG-oligonucleotide results in increased expression of CCND3 protein] (PMID 17209053)
- [2-(1H-indazol-4-yl)-6-(4-methanesulfonylpiperazin-1-ylmethyl)-4-morpholin-4-ylthieno(3,2-d)pyrimidine co-treated with U 0126] results in decreased expression of CCNE1 protein (PMID 22101421)
- U 0126 inhibits the reaction [afimoxifene results in increased cleavage of CCNE1 protein] (PMID 23624423)
- U 0126 inhibits the reaction [Taurocholic Acid results in increased expression of CCNE1 protein] (PMID 18512153)
- U 0126 inhibits the reaction [Silicon Dioxide results in increased expression of CCR2 protein] (PMID 26163174)
- U 0126 inhibits the reaction [[Cadmium co-treated with Calcitriol] results in increased expression of CD14 protein] (PMID 20868229)
- afimoxifene inhibits the reaction [U 0126 results in increased expression of CD36 protein] (PMID 27358406)
- Tamoxifen inhibits the reaction [U 0126 results in increased expression of CD36 mRNA] (PMID 27358406)
- Tamoxifen inhibits the reaction [U 0126 results in increased expression of CD36 protein] (PMID 27358406)
- U 0126 inhibits the reaction [Tamoxifen results in decreased expression of CD36 mRNA] (PMID 27358406)
- U 0126 inhibits the reaction [Tamoxifen results in decreased expression of CD36 protein] (PMID 27358406)
- U 0126 inhibits the reaction [CXCL8 protein promotes the reaction [[sodium arsenite results in increased abundance of Arsenic] which results in increased expression of CD44 protein]] (PMID 33396024)
- U 0126 inhibits the reaction [[sodium arsenite results in increased abundance of Arsenic] which results in increased expression of CD44 protein] (PMID 33396024)
- U 0126 inhibits the reaction [CD82 protein affects the expression of TIMP1] (PMID 20075392)
- U 0126 affects the reaction [1-Methyl-4-phenylpyridinium affects the expression of CDC25A mRNA] (PMID 12710931)
- U 0126 affects the reaction [1-Methyl-4-phenylpyridinium affects the expression of CDC27 mRNA] (PMID 12710931)
- U 0126 affects the reaction [1-Methyl-4-phenylpyridinium affects the expression of CDC34 mRNA] (PMID 12710931)
- U 0126 inhibits the reaction [2-amino-1-methyl-6-phenylimidazo(4,5-b)pyridine results in decreased expression of CDH1 protein] (PMID 22307971)
- U 0126 inhibits the reaction [Aldosterone results in decreased expression of CDH1 mRNA] (PMID 17596522)
- U 0126 inhibits the reaction [Aldosterone results in decreased expression of CDH1 protein] (PMID 17596522)
- U 0126 inhibits the reaction [Arecoline results in decreased expression of CDH1 protein] (PMID 32441858)
- U 0126 inhibits the reaction [bisphenol A results in decreased expression of CDH1 protein] (PMID 34743013)
- U 0126 inhibits the reaction [CXCL8 protein promotes the reaction [[sodium arsenite results in increased abundance of Arsenic] which results in decreased expression of CDH1 mRNA]] (PMID 33396024)
- U 0126 inhibits the reaction [CXCL8 protein promotes the reaction [[sodium arsenite results in increased abundance of Arsenic] which results in decreased expression of CDH1 protein]] (PMID 33396024)
- U 0126 inhibits the reaction [Nicotine results in decreased expression of CDH1 mRNA] (PMID 20061081)
- U 0126 inhibits the reaction [[sodium arsenite results in increased abundance of Arsenic] which results in decreased expression of CDH1 mRNA] (PMID 33396024)
- U 0126 inhibits the reaction [[sodium arsenite results in increased abundance of Arsenic] which results in decreased expression of CDH1 protein] (PMID 33396024)
- U 0126 affects the reaction [1-Methyl-4-phenylpyridinium affects the expression of CDH2 mRNA] (PMID 12710931)
- U 0126 inhibits the reaction [Tretinoin results in increased expression of CDH2 protein] (PMID 16149052)
- U 0126 inhibits the reaction [Genistein results in increased phosphorylation of CDK1 protein] (PMID 19038232)
- U 0126 inhibits the reaction [bruceantinol results in decreased expression of CDK2 protein] (PMID 38608999)
- U 0126 inhibits the reaction [bruceantinol results in decreased expression of CDK4 protein] (PMID 38608999)
- U 0126 affects the reaction [1-Methyl-4-phenylpyridinium affects the expression of CDK6 mRNA] (PMID 12710931)
- U 0126 inhibits the reaction [bruceantinol results in decreased expression of CDK6 protein] (PMID 38608999)
